7,8-dihydroneopterin triphosphate biosynthesis in Escherichia coli (strain K12 / MC4100 / BW2952)

Class: Cofactor biosynthesis

Sub-pathway: 7,8-dihydroneopterin triphosphate from GTP
Step 1 of 1: GTP cyclohydrolase 1, gene folE (BWG_1935), UniProt C4ZU03, EC 3.5.4.16
  GTP + H2O = 7,8-dihydroneopterin 3'-triphosphate + formate + H(+) [RHEA:17473]
  Evidence for the pathway: by sequence model
